imidazenil
Homo sapiens, Comparative Toxicogenomics Database, MeSH C082661

Imidazenil affects the activity of protein:
- GABRA5 (PMID 15864560)
